Organism: Haloferax volcanii (strain ATCC 29605 / DSM 3757 / JCM 8879 / NBRC 14742 / NCIMB 2012 / VKM B-1768 / DS2) (Halobacterium volcanii)

Member: Thiamine thiazole synthase, gene thi4 (HVO_0665), UniProt D4GSS5, EC 2.4.2.60
  [ADP-thiazole synthase]-L-cysteine + glycine + NAD(+) = [ADP-thiazole synthase]-dehydroalanine + ADP-5-ethyl-4-methylthiazole-2-carboxylate + nicotinamide + 3 H2O + 2 H(+) [RHEA:55708]
  Cofactors: Fe(2+)
  Function: Involved in biosynthesis of the thiamine precursor thiazole (PubMed:25348237). Catalyzes the conversion of NAD and glycine to adenosine diphosphate 5-(2-hydroxyethyl)-4-methylthiazole-2-carboxylic acid (ADT), an adenylated thiazole intermediate. The reaction includes an iron-dependent sulfide transfer from a conserved cysteine residue of the protein to a thiazole intermediate. The enzyme can only undergo a single turnover, which suggests it is a suicide enzyme (By similarity).
  Evidence for the pathway: by sequence model

Pathway: thiamine diphosphate biosynthesis (cofactor biosynthesis) in Haloferax volcanii (strain ATCC 29605 / DSM 3757 / JCM 8879 / NBRC 14742 / NCIMB 2012 / VKM B-1768 / DS2) (Halobacterium volcanii).
